AMP biosynthesis via salvage pathway in Citrifermentans bemidjiense (strain ATCC BAA-1014 / DSM 16622 / JCM 12645 / Bem) (Geobacter bemidjiensis)

Class: Purine metabolism

Sub-pathway: AMP from ADP
Step 1 of 1: Adenylate kinase, gene adk (Gbem_0954), UniProt B5EFS1, EC 2.7.4.3
  AMP + ATP = 2 ADP [RHEA:12973]
  Location: Cytoplasm
  Evidence for the pathway: by sequence model

Sub-pathway: AMP from adenine
Step 1 of 1: Adenine phosphoribosyltransferase, gene apt (Gbem_2682), UniProt B5EHF2, EC 2.4.2.7
  AMP + diphosphate = 5-phospho-alpha-D-ribose 1-diphosphate + adenine [RHEA:16609]
  Location: Cytoplasm
  Evidence for the pathway: by sequence model
